microRNA: hsa-miR-548f-3p
Species: Homo sapiens
Database: miRTarBase
Content: experimentally tested microRNA to target interactions; genes are those of the organism named

Weak evidence from HITS-CLIP, PMID 19536157 (6):
- CKS2 (CDC28 protein kinase regulatory subunit 2)
- KCNS2 (potassium voltage-gated channel modifier subfamily S member 2)
- MLLT1 (MLLT1 super elongation complex subunit)
- PECR (peroxisomal trans-2-enoyl-CoA reductase)
- SKA2 (spindle and kinetochore associated complex subunit 2)
- SUCO (SUN domain containing ossification factor)

Weak evidence from HITS-CLIP, PMID 21572407 (1):
- MRPS10 (mitochondrial ribosomal protein S10)

Weak evidence from HITS-CLIP, PMID 23313552 (9):
- CERK (ceramide kinase)
- INSIG1 (insulin induced gene 1)
- UBL3 (ubiquitin like 3)
- PIK3CG (phosphatidylinositol-4,5-bisphosphate 3-kinase catalytic subunit gamma)
- RAP2B (RAP2B, member of RAS oncogene family)
- AVL9 (AVL9 cell migration associated)
- KRT80 (keratin 80)
- KCNK6 (potassium two pore domain channel subfamily K member 6)
- ATP2A2 (ATPase sarcoplasmic/endoplasmic reticulum Ca2+ transporting 2)

Weak evidence from HITS-CLIP, PMID 23824327 (27):
APP, ZNF566, LRRC15, LNPK, PCK1, CFAP97D1, CLOCK, NHSL1, TNPO2, RSF1, IGF2BP1, ZNF280B, NCK1, SHMT1, SPPL2A, ATP6V1G3, GRK4, CRLS1, LIPG, SPATS2L, IFT38, ZNF652, NT5DC3, PTAR1, IFT56,
PITPNB, AFAP1

Weak evidence from HITS-CLIP, PMID 24906430 (1):
- ZRANB1 (zinc finger RANBP2-type containing 1)

Weak evidence from HITS-CLIP, PMID 27418678 (2):
H2BC8, MAPKAPK5

Weak evidence from PAR-CLIP, HITS-CLIP, PMID 21572407 (1):
- SPRY1 (sprouty RTK signaling antagonist 1)

Weak evidence from PAR-CLIP, PMID 20371350 (12):
ABT1 DDX21 DEPDC1B ENTPD4 IGFBP5 KHSRP RAPH1 RPLP0 RPS16 SCML2 SOX4 ZBTB46

Weak evidence from PAR-CLIP, PMID 21572407 (30):
CALM1, CYB5B, DYNC1LI2, GPC4, FHIP2A, DNTTIP2, SLX4, CDCA4, TTLL11, HHLA1, SLC16A9, CCNT2, ESYT1, RAB33B, PARP15, STARD3NL, FJX1, HS3ST1, KLRC3, PNRC2, GJD3, RNPS1, SPC25, PURB, VEZF1,
MED10, ZFP36L1, JMY, XKR4, PHF12

Weak evidence from PAR-CLIP, PMID 22012620 (18):
- ADSS2 (adenylosuccinate synthase 2)
- BMAL1 (basic helix-loop-helix ARNT like 1)
- BMP2K (BMP2 inducible kinase)
- CD226 (CD226 molecule)
- DDX6 (DEAD-box helicase 6)
- DGKE (diacylglycerol kinase epsilon)
- FRK (fyn related Src family tyrosine kinase)
- FUNDC2 (FUN14 domain containing 2)
- LDHD (lactate dehydrogenase D)
- LEFTY1 (left-right determination factor 1)
- NLN (neurolysin)
- PALS1 (protein associated with LIN7 1, MAGUK p55 family member)
- SMARCAD1 (SNF2 related chromatin remodeling ATPase with DExD box 1)
- TBL1XR1 (TBL1X/Y related 1)
- TMLHE (trimethyllysine hydroxylase, epsilon)
- TNFRSF10D (TNF receptor superfamily member 10d)
- WNK1 (WNK lysine deficient protein kinase 1)
- ZNF81 (zinc finger protein 81)

Weak evidence from PAR-CLIP, PMID 22100165 (23):
ABI2, ACTR2, CRPPA, EML6, ERP44, FKBP1A, GRAMD1C, HMGN2, HMGN4, ILDR1, INTS8, LRRC58, NDRG1, PTCHD1, SNX1, ST6GAL2, STK17A, TRMT5, ZC3HAV1L, ZNF451, ZNF555, ZNF558, ZNF774

Weak evidence from PAR-CLIP, PMID 22291592 (6):
- ABCB7 (ATP binding cassette subfamily B member 7)
- ACVR2B (activin A receptor type 2B)
- DIRAS2 (DIRAS family GTPase 2)
- PRLR (prolactin receptor)
- TMEM245 (transmembrane protein 245)
- ZBTB20 (zinc finger and BTB domain containing 20)

Weak evidence from PAR-CLIP, PMID 23446348 (12):
- ABHD13 (abhydrolase domain containing 13)
- ARPP19 (cAMP regulated phosphoprotein 19)
- ID4 (inhibitor of DNA binding 4)
- KLHL42 (kelch like family member 42)
- LARP1 (La ribonucleoprotein 1, translational regulator)
- LMLN (leishmanolysin like peptidase)
- MRGBP (MRG domain binding protein)
- PAFAH1B1 (platelet activating factor acetylhydrolase 1b regulatory subunit 1)
- SBNO1 (strawberry notch homolog 1)
- SCIN (scinderin)
- SLC16A1 (solute carrier family 16 member 1)
- TRIM13 (tripartite motif containing 13)

Weak evidence from PAR-CLIP, PMID 23592263 (5):
- FEM1C (fem-1 homolog C)
- KANSL1 (KAT8 regulatory NSL complex subunit 1)
- POFUT1 (protein O-fucosyltransferase 1)
- SKIL (SKI like proto-oncogene)
- TERF2IP (TERF2 interacting protein)

Weak evidence from PAR-CLIP, PMID 24398324 (2):
DDX3X, MID1IP1

Weak evidence from PAR-CLIP, PMID 26701625 (6):
TUBB2A, HMGB1, DNAJB14, STK4, DDR2, GOT1

Weak evidence from PAR-CLIP, PMID 27292025 (4):
- KCTD21 (potassium channel tetramerization domain containing 21)
- MRPS21 (mitochondrial ribosomal protein S21)
- NEK3 (NIMA related kinase 3)
- TPRG1L (tumor protein p63 regulated 1 like)
